Cilomilast
Homo sapiens, Comparative Toxicogenomics Database, MeSH C433247

Cilomilast results in decreased activity of protein:
- PDE4A, PDE4B, PDE4C, PDE4D (PMID 11907180)

Cilomilast results in decreased secretion of protein:
- IFNG, IL4, IL5 (PMID 11907180)

Interactions in context:
- Cilomilast inhibits the reaction [[Lipopolysaccharides co-treated with IFNG protein] results in increased secretion of TNF protein] (PMID 11907180)

Effects on cell and tissue processes:
- Cilomilast inhibits the reaction [N-Formylmethionine Leucyl-Phenylalanine results in increased positive regulation of respiratory burst involved in inflammatory response], in Neutrophils, Cells, Cultured (PMID 11907180)
- Cilomilast results in decreased positive regulation of respiratory burst involved in inflammatory response, in Eosinophils, Cells, Cultured (PMID 11907180)
